Organism: Mus musculus
Source: CellChatDB v2

Ligand -> receptor pairs (+ joins subunits):
Negr1 -> Negr1 (cell-cell contact; KEGG: mmu04514)

Ligand-side genes: Negr1 (Neuronal growth regulator 1)
Receptor genes: Negr1 (Neuronal growth regulator 1)

Signalling family: NEGR signalling